Relations of Homo sapiens 1-phosphatidyl-1D-myo-inositol 3,4-bisphosphate(5-) in Recon X, through Pathway Commons
These relations were computed from reaction records, so a cited paper may support only one of the underlying steps.

1-phosphatidyl-1D-myo-inositol 3,4-bisphosphate(5-) is produced from 1-phosphatidyl-1D-myo-inositol 3,4,5-trisphosphate(7-) [PMID 10358929, 12728269]; 1-phosphatidyl-1D-myo-inositol 3-phosphate(3-) [PMID 9211928, 9367159, 10358929, 12728269]; 1-phosphatidyl-1D-myo-inositol 4-phosphate(3-) [PMID 7624799, 7713498, 8246984, 9113989, 9337861, 9830063 and 2 more].
1-phosphatidyl-1D-myo-inositol 3,4-bisphosphate(5-) is used to produce 1-phosphatidyl-1D-myo-inositol 3,4,5-trisphosphate(7-) [PMID 1850246, 1851250, 2174884, 8042983, 10358929, 12728269]; 1-phosphatidyl-1D-myo-inositol 3-phosphate(3-) [PMID 12728269]; 1-phosphatidyl-1D-myo-inositol 4-phosphate(3-) [PMID 12728269].